Pectin (cpd11601) in ModelSEED biochemistry

formula C26H34O24R2, charge -2, mass 734.0

Synonyms: Poly(1,4-alpha-D-galacturonide); poly (1,4-alpha-D-galacturonide)

KEGG C00714, G10591; BiGG pectin

Formed in:
- H+ [outside] + Pectin [outside] <=> H+ [inside] + Pectin [inside] (rxn05688)
- UDPgalacturonate <=> UDP + Pectin (rxn06879, EC 2.4.1.43)
Consumed in:
- H2O [inside] + Pectin [inside] <=> Methanol [outside] + Pectate [outside] (rxn06158, EC 3.1.1.11)
- H2O + Pectin <=> D-Galacturonate (rxn13253)
- H2O + Pectin <=> Methanol + Pectate (rxn15321, EC 3.1.1.11)